Target: cPLA2-4A
Class: enzyme
Family: Phospholipase A2
Genes: human PLA2G4A; mouse Pla2g4a; rat Pla2g4a

Ligands:
compound 57 [PMID: 16610804] (inhibitor, inhibition; pIC50 8.4; human; PMID 16610804)